PRG2: innate immunity interactions
Curated in InnateDB. Organism: Homo sapiens.

- PRG2 (eosinophil major basic protein) physically associates with HPSE (physical association). coimmunoprecipitation, eosinophil, PMID 15100677
- PRG2 (eosinophil major basic protein) physically associates with HPSE (physical association). confocal microscopy, eosinophil, PMID 15100677
- PRG2 physically associates with PRG2 (physical association). x-ray crystallography, eosinophilic leukemia cell, PMID 11319227